Flagellar L-ring protein (flgH, b1079, UniProt P0A6S0)

Organism: Escherichia coli K-12 MG1655
General function: response to osmotic stress
Specific function: Assembles around the rod to form the L-ring and probably protects the motor/basal body from shearing forces during rotation.

Gene Ontology
Function: bacterial-type flagellum basal body, distal rod, L ring; bacterial-type flagellum-dependent cell motility; cell outer membrane; motor activity; response to osmotic stress